Reaction: H2O + L-Pyroglutamyl-p-nitroanilide <-> 5-Oxo-L-proline + 4-Nitroaniline (SABIO-RK)

Streptococcus pyogenes: pyroglutamyl-peptidase I (EC 3.4.19.3). Source: One step purification and characterization of the pyrrolidone carboxyl peptidase of Streptococcus pyogenes over-expressed in Escherichia coli (PMID 1353731).
  - H2O + L-Pyroglutamyl-p-nitroanilide => 5-Oxo-L-proline + 4-Nitroaniline; rate law Michaelis-Menten; recombinant; pH 7, 30 °C; Km(L-Pyroglutamyl-p-nitroanilide) 0.02 M, concentration(L-Pyroglutamyl-p-nitroanilide) 0.001 to 0.015 M